MNXR182924: Plasmenylcholine 2-acylhydrolase

Reaction: a 1-(1-alkenyl)-sn-glycero-3-phosphocholine + Fatty acid = Plasmenylcholine + H2O
Not balanced or not checked.

The same reaction in each source database:
- ModelSEED rxn39378 (Plasmenylcholine 2-acylhydrolase): H2O + Plasmenylcholine = H+ + 1-Alkenylglycerophosphocholine + Fatty acid
